Reaction: NADH + (2S)-2-isopropyl-3-oxosuccinate + H(+) = (2R,3S)-3-isopropylmalate + NAD(+)
Mass and charge balanced.

The same reaction in each source database:
- BiGG: H+ + Nicotinamide adenine dinucleotide - reduced + 3-Carboxy-4-methyl-2-oxopentanoate = Nicotinamide adenine dinucleotide + 3-Carboxy-2-hydroxy-4-methylpentanoate
- BiGG: 3-Carboxy-4-methyl-2-oxopentanoate + H+ + Nicotinamide adenine dinucleotide - reduced = 3-Carboxy-2-hydroxy-4-methylpentanoate + Nicotinamide adenine dinucleotide
- KEGG: (2R,3S)-3-Isopropylmalate + NAD+ <=> (2S)-2-Isopropyl-3-oxosuccinate + NADH + H+
- MetaCyc: (2R,3S)-3-isopropylmalate + NAD+ => (2S)-2-isopropyl-3-oxosuccinate + NADH + H+
- Rhea: (2R,3S)-3-isopropylmalate + NAD(+) = (2S)-2-isopropyl-3-oxosuccinate + NADH + H(+)
- ModelSEED: NAD + 3-Isopropylmalate = NADH + H+ + 2-isopropyl-3-oxosuccinate
- VMH: Nicotinamide adenine dinucleotide + 3-Carboxy-2-hydroxy-4-methylpentanoate => h + Nicotinamide adenine dinucleotide - reduced + 3-Carboxy-4-methyl-2-oxopentanoate

Names: 3-isopropylmalate dehydrogenase; (2R,3S)-3-isopropylmalate:NAD+ oxidoreductase; beta-isopropylmalic enzyme; threo-Ds-3-isopropylmalate dehydrogenase; 3-Isopropylmalate:NAD+ oxidoreductase; 3-carboxy-2-hydroxy-4-methylpentanoate:NAD+ oxidoreductase; 3-isopropylmalate dehydrogenase reversible; IMDH; R04426; beta-IPM dehydrogenase; beta-isopropylmalate dehydrogenase; 3-ISOPROPYLMALDEHYDROG-RXN.d; 3-ISOPROPYLMALDEHYDROG-RXN.m
EC numbers: 1.1.1.85 (3-isopropylmalate dehydrogenase)
Source identifiers: BiGG IMPDH_h, BiGG IPMD, KEGG R04426, MetaCyc 3-ISOPROPYLMALDEHYDROG-RXN, Rhea 10892, ModelSEED rxn03062, ModelSEED rxn27542, ModelSEED rxn37956, VMH IPMDr
MetaNetX MNXR100878
